# AR-CDK6 complex

Organism: Homo sapiens
Source: CORUM
Cell line: LNCaP cells; HEK293 cells
Purification: coimmunoprecipitation; chromatin immunoprecipitation assay
Reference: PMID 15790678

CDK6 associates with the androgen receptor (AR) and stimulates its transcriptional activity in the presence of DHT. This effect does not require its kinase activity and is inhibited by cyclin D1 and p16INK4a. Moreover, CDK6 is present in association with the AR at the promoter region of AR target genes.

Subunits (2):
- AR (androgen receptor): Androgen receptor
- CDK6 (cyclin dependent kinase 6): Cyclin-dependent kinase 6

Functions: nucleus; response to testosterone; positive regulation of DNA-templated transcription; cellular response to steroid hormone stimulus
Disease: Increased expression of CDK6 can markedly increase the expression of the endogenous AR-responsive gene PSA in human prostate cancer cells.
Drugs: Using luciferase reporter gene experiments, it was shown that that (the non-FDA approved drug) dihydrotestosterone (DHT) increases the activity of the AR-CDK6 complex (PMID: 15790678).
